MNXR108674: reaction in the MetaNetX namespace

Reaction: 2 Fe(2+) + Apotransferrin = Transferrin[Fe(II)]2
Not balanced or not checked.
Compounds:
- Fe(2+) (MNXM1370983; chebi:29033), Fe, charge 2, SMILES [Fe+2]
- Apotransferrin (MNXM8317; chebi:2786)
- Transferrin[Fe(II)]2 (MNXM21532; keggC:C03029)

The same reaction in each source database:
- KEGG R04124: Transferrin[Fe(II)]2 <=> Apotransferrin + 2 Fe2+
- ModelSEED rxn39446: Transferrin[Fe(II)]2 = 2 Fe+2 + Apotransferrin
